MNXR117612: 2-protocatechuoylphloroglucinolcarboxylate esterase

Reaction: 3,4-dihydroxybenzoate + 2,4,6-trihydroxybenzoic acid = 2-(3,4-dihydroxybenzoyloxy)-4,6-dihydroxybenzoate + H2O
Mass and charge balanced.
Compounds:
- 3,4-dihydroxybenzoate (MNXM1137687; chebi:36241), C7H5O4, charge -1, SMILES O=C([O-])C1=CC(O)=C(O)C=C1
- 2,4,6-trihydroxybenzoic acid (MNXM20428; chebi:165217), C7H6O5, charge 0, SMILES O=C(O)C1=C(O)C=C(O)C=C1O
- 2-(3,4-dihydroxybenzoyloxy)-4,6-dihydroxybenzoate (MNXM3442; chebi:57628), C14H9O8, charge -1, SMILES O=C([O-])C1=C(OC(=O)C2=CC(O)=C(O)C=C2)C=C(O)C=C1O
- H2O (WATER; mnx:WATER), H2O, charge 0, SMILES [H]O[H]
EC numbers: 3.1.1; 3.1.1.-

The same reaction in each source database:
- MetaCyc RXN-12531: 2-protocatechuoylphloroglucinolcarboxylate + H2O => phloroglucinol carboxylate + protocatechuate + H+
- ModelSEED rxn22974 (2-protocatechuoylphloroglucinolcarboxylate esterase; RXN-12531.c): H2O + 2-Protocatechoylphloroglucinolcarboxylate = H+ + Protocatechuate + 2,4,6-trihydroxybenzene carboxylic acid
- ModelSEED rxn22975 (2-protocatechuoylphloroglucinolcarboxylate esterase; RXN-12531.e): H2O + 2-Protocatechoylphloroglucinolcarboxylate = H+ + Protocatechuate + 2,4,6-trihydroxybenzene carboxylic acid
